Organism: Escherichia coli K-12
EC: 3.6.1.7

Reactions catalysed:
Water + benzoyl phosphate  => Benzoic acid + Phosphate

Enzyme or complex: acylphosphatase (weak acylphosphatase, yccX, UniProt P0AB65)